Regulator: rizatriptan
Type: chemical
Organism: Homo sapiens
Identifier: CHEBI:48273

Targets:
rizatriptan (chemical) up-regulates the activity of HTR1D by chemical activation. PMID 10193663